MNXR164460: fatty acid kinase

Reaction: an acyl phosphate + ADP = ATP + a fatty acid
Not balanced or not checked.
Compounds:
- an acyl phosphate (MNXM1999; chebi:59918), CO5P*, charge -2, SMILES [*]C(=O)OP(=O)([O-])[O-]
- ADP (MNXM40333; chebi:456216), C10H12N5O10P2, charge -3, SMILES NC1=NC=NC2=C1N=CN2[C@@H]1O[C@H](COP(=O)([O-])OP(=O)([O-])[O-])[C@@H](O)[C@H]1O
- ATP (MNXM3; chebi:30616), C10H12N5O13P3, charge -4, SMILES NC1=NC=NC2=C1N=CN2[C@@H]1O[C@H](COP(=O)([O-])OP(=O)([O-])OP(=O)([O-])[O-])[C@@H](O)[C@H]1O
- a fatty acid (MNXM739618; metacycM:Fatty-Acids), CO2*, charge -1, SMILES [*]C(=O)[O-]
EC numbers: 2.7.2.18 (fatty acid kinase)

The same reaction in each source database:
- MetaCyc RXN-19807: ATP + a fatty acid => an acyl phosphate + ADP
